Compound: 5-Methylbarbiturate
KEGG compound C05281
Also called: 5-Methylbarbituric acid

## Properties
- Formula: C5H6N2O3
- Exact mass: 142.0378
- Mol weight: 142.11

## Reactions
- Thymine + Acceptor + H2O <=> 5-Methylbarbiturate + Reduced acceptor (R01413, EC 1.17.99.4)
- 5-Methylbarbiturate + 2 H2O <=> Methylmalonate + Urea (R03870, EC 3.5.2.1)
- 5-Methylbarbiturate + H2O <=> 3-Oxo-3-ureidoisobutyrate (R10777, EC 3.5.2.1)

## Pathways
- Pyrimidine metabolism (map00240)
- Metabolic pathways (map01100)

## Cross-references
- CAS: 2417-22-3
- PubChem: 7668
- ChEBI: 28492
- J-GLOBAL: J497.987G
